Ortholog: high mobility group protein B1
KEGG ortholog K10802
Symbol: HMGB1

[Pathways]
* Base excision repair (map03410)
* Autophagy - animal (map04140)
* Necroptosis (map04217)
* Neutrophil extracellular trap formation (map04613)

[Functional classification]
* KEGG Orthology (KO) > Brite Hierarchies > Protein families: genetic information processing > Chromosome and associated proteins
* KEGG Orthology (KO) > Brite Hierarchies > Protein families: genetic information processing > DNA repair and recombination proteins
* KEGG Orthology (KO) > Brite Hierarchies > Protein families: signaling and cellular processes > Exosome
* Chromosome and associated proteins > Eukaryotic type > Nucleosome assembly factors > HMG (high mobility group) proteins
* DNA repair and recombination proteins > Eukaryotic type > SSBR (single strand breaks repair) > BER (base exicision repair) > Other BER factors
* DNA repair and recombination proteins > Eukaryotic type > SSBR (single strand breaks repair) > MMR (mismatch excision repair) > Other MMR factors
* Exosome > Exosomal proteins > Exosomal proteins of colorectal cancer cells

[Genes in model organisms]
* Homo sapiens (human): HMGB1
* Mus musculus (house mouse): Gm38574, Hmgb1, Gm5396
* Drosophila melanogaster (fruit fly): Dsp1
* Rattus norvegicus (rat): Hmgb1l1, Hmgb1l2, 108350839, Hmgb1-ps34, 120102455, 134478941, 134483981, 134485624, 134486889, Hmgb1, Hmgb1l5, Hmgb1-ps33, Hmgb1l3
* Danio rerio (zebrafish): 110438871, hmgb1a, hmgb1b

[References]
* van Gent DC et al. Stimulation of V(D)J cleavage by high mobility group proteins. EMBO J 16:2665-70 (1997) PMID:9184213
